Schematic diagram of the pargyline and tranylcypromine effects on apoptotic pathway in prostate cancer cells
Effects of the monoamine oxidase inhibitors pargyline and tranylcypromine on cellular proliferation in human prostate cancer cells. HYUNG TAE LEE, et al. Oncol Rep. 2013 Oct;30(4):1587-1592. PMC3810355, Figure 5

Candidate Homo sapiens genes, from OCR of the figure and alias matching: PMAIP1, BAX, BCL2, BAK1
